Causal activity model. Organism: Saccharomyces cerevisiae S288C.

1. lipid carrier activity, enabled by NVJ2 [direct assay: PMID 28011845]
   occurs in: endoplasmic reticulum-Golgi intermediate compartment membrane [PMID 28011845]
   part of: ER to Golgi ceramide transport [PMID 28011845]

Gene products: NVJ2

Model: enabled by NVJ2 Scer